One subsystem of Ponce-de-Léon2013 - Genome scale metabolic model for Blattabacterium cuenoti (iMP240) (BioModels MODEL1311070000), a genome-scale metabolic model of Blattabacterium cuenoti: 45 reactions and 11 genes.

1. acetate reversible transport via proton symport
   Acetate_C2H3O2 [extraorganism] + H+_H [extraorganism] <=> Acetate_C2H3O2 [cytosol] + H+_H [cytosol]

2. 2-oxoglutarate reversible transport via symport
   2-Oxoglutarate_C5H4O5 [extraorganism] + H+_H [extraorganism] <=> 2-Oxoglutarate_C5H4O5 [cytosol] + H+_H [cytosol]

3. L-asparagine reversible transport via proton symport
   L-Asparagine_C4H8N2O3 [extraorganism] + H+_H [extraorganism] <=> L-Asparagine_C4H8N2O3 [cytosol] + H+_H [cytosol]

4. L-aspartate transport in via proton symport
   L-Aspartate_C4H6NO4 [extraorganism] + H+_H [extraorganism] <=> L-Aspartate_C4H6NO4 [cytosol] + H+_H [cytosol]
   Genes: BLBBGE_358

5. potassium reversible transport via proton symport
   H+_H [extraorganism] + potassium_K [extraorganism] <=> H+_H [cytosol] + potassium_K [cytosol]
   Genes: BLBBGE_574 and BLBBGE_575

6. sodium proton antiporter (H:NA is 1:1)
   H+_H [extraorganism] + Sodium_Na [cytosol] <=> H+_H [cytosol] + Sodium_Na [extraorganism]

7. L-proline reversible transport via proton symport
   H+_H [extraorganism] + L-Proline_C5H9NO2 [extraorganism] <=> H+_H [cytosol] + L-Proline_C5H9NO2 [cytosol]

8. pyruvate reversible transport via proton symport
   H+_H [extraorganism] + Pyruvate_C3H3O3 [extraorganism] <=> H+_H [cytosol] + Pyruvate_C3H3O3 [cytosol]

9. L-threonine efflux transporter
   H+_H [extraorganism] + L-Threonine_C4H9NO3 [cytosol] <=> H+_H [cytosol] + L-Threonine_C4H9NO3 [extraorganism]

10. L-tryptophan reversible transport via proton symport
   H+_H [extraorganism] + L-Tryptophan_C11H12N2O2 [extraorganism] <=> H+_H [cytosol] + L-Tryptophan_C11H12N2O2 [cytosol]

11. phosphate transport in/out via three Na+ symporter
   3 Sodium_Na [extraorganism] + Phosphate_HO4P [extraorganism] <=> 3 Sodium_Na [cytosol] + Phosphate_HO4P [cytosol]
   Genes: BLBBGE_368

12. Sodium transport out via ABC system, EC 3.6.3.15
   ATP_C10H12N5O13P3 [cytosol] + H2O_H2O [cytosol] + Sodium_Na [cytosol] => ADP_C10H12N5O10P2 [cytosol] + H+_H [cytosol] + Phosphate_HO4P [cytosol] + Sodium_Na [extraorganism]

13. Pantothenate sodium symporter
   Sodium_Na [extraorganism] + (R)-Pantothenate_C9H16NO5 [extraorganism] => Sodium_Na [cytosol] + (R)-Pantothenate_C9H16NO5 [cytosol]

14. L-arginine efflux transport
   L-Arginine_C6H15N4O2 [cytosol] => L-Arginine_C6H15N4O2 [extraorganism]

15. CO2 transporter via diffusion
   CO2_CO2 [extraorganism] <=> CO2_CO2 [cytosol]

16. iron (II) transport
   Fe2+_Fe [extraorganism] => Fe2+_Fe [cytosol]
   Genes: (BLBBGE_127 and BLBBGE_128) or BLBBGE_340

17. formate transport via diffusion
   Formate_CH1O2 [extraorganism] <=> Formate_CH1O2 [cytosol]

18. D-fructose transport in via uniport
   D-Fructose_C6H12O6 [extraorganism] <=> D-Fructose_C6H12O6 [cytosol]
   Genes: BLBBGE_199

19. Fumarate transport via proton symport (2 H)
   Fumarate_C4H2O4 [extraorganism] + 2 H+_H [extraorganism] => Fumarate_C4H2O4 [cytosol] + 2 H+_H [cytosol]
   Genes: BLBBGE_358

20. L-glutamate transport via proton symport
   L-Glutamate_C5H8NO4 [extraorganism] + H+_H [extraorganism] => L-Glutamate_C5H8NO4 [cytosol] + H+_H [cytosol]
   Genes: BLBBGE_358

21. Glyceraldehyde transport via diffusion chanel, EC 3.6.3.17
   D-Glyceraldehyde_C3H6O3 [extraorganism] <=> D-Glyceraldehyde_C3H6O3 [cytosol]
   Genes: BLBBGE_460

22. glycolaldehyde transport via diffusion channel
   Glycolaldehyde_C2H4O2 [extraorganism] <=> Glycolaldehyde_C2H4O2 [cytosol]
   Genes: BLBBGE_460

23. glycerol transport via diffusion channel
   Glycerol_C3H8O3 [extraorganism] <=> Glycerol_C3H8O3 [cytosol]
   Genes: BLBBGE_460

24. Glycine transport via diffusion
   Glycine_C2H5NO2 [extraorganism] <=> Glycine_C2H5NO2 [cytosol]

25. H2O transport via diffusion
   H2O_H2O [extraorganism] <=> H2O_H2O [cytosol]

26. L-cysteine transport via ABC system, EC 3.6.3.21
   ATP_C10H12N5O13P3 [cytosol] + L-Cysteine_C3H7NO2S [extraorganism] + H2O_H2O [cytosol] => ADP_C10H12N5O10P2 [cytosol] + L-Cysteine_C3H7NO2S [cytosol] + H+_H [cytosol] + Phosphate_HO4P [cytosol]

27. L-glutamine transport via ABC system, EC 3.6.3.21
   ATP_C10H12N5O13P3 [cytosol] + L-Glutamine_C5H10N2O3 [extraorganism] + H2O_H2O [cytosol] => ADP_C10H12N5O10P2 [cytosol] + L-Glutamine_C5H10N2O3 [cytosol] + H+_H [cytosol] + Phosphate_HO4P [cytosol]

28. L-histidine transport via ABC system, EC 3.6.3.21
   ATP_C10H12N5O13P3 [cytosol] + H2O_H2O [cytosol] + L-Histidine_C6H9N3O2 [extraorganism] => ADP_C10H12N5O10P2 [cytosol] + H+_H [cytosol] + L-Histidine_C6H9N3O2 [cytosol] + Phosphate_HO4P [cytosol]

29. L-leucine transport via ABC system
   ATP_C10H12N5O13P3 [cytosol] + H2O_H2O [cytosol] + L-Leucine_C6H13NO2 [extraorganism] => ADP_C10H12N5O10P2 [cytosol] + H+_H [cytosol] + L-Leucine_C6H13NO2 [cytosol] + Phosphate_HO4P [cytosol]
   Genes: BLBBGE_619

30. L-lysine transport via ABC system, EC 3.6.3.21
   ATP_C10H12N5O13P3 [cytosol] + H2O_H2O [cytosol] + L-Lysine_C6H15N2O2 [extraorganism] => ADP_C10H12N5O10P2 [cytosol] + H+_H [cytosol] + L-Lysine_C6H15N2O2 [cytosol] + Phosphate_HO4P [cytosol]

31. L-methionine transport via ABC system
   ATP_C10H12N5O13P3 [cytosol] + H2O_H2O [cytosol] + L-Methionine_C5H11NO2S [extraorganism] => ADP_C10H12N5O10P2 [cytosol] + H+_H [cytosol] + L-Methionine_C5H11NO2S [cytosol] + Phosphate_HO4P [cytosol]

32. sulfate transport via ABC system, EC 3.6.3.25
   ATP_C10H12N5O13P3 [cytosol] + H2O_H2O [cytosol] + Sulfate_O4S [extraorganism] => ADP_C10H12N5O10P2 [cytosol] + H+_H [cytosol] + Phosphate_HO4P [cytosol] + Sulfate_O4S [cytosol]

33. thiamine transport via ABC system
   ATP_C10H12N5O13P3 [cytosol] + H2O_H2O [cytosol] + Thiamin_C12H17N4OS [extraorganism] => ADP_C10H12N5O10P2 [cytosol] + H+_H [cytosol] + Phosphate_HO4P [cytosol] + Thiamin_C12H17N4OS [cytosol]

34. L-isoleucine efflux transporter
   L-Isoleucine_C6H13NO2 [cytosol] => L-Isoleucine_C6H13NO2 [extraorganism]

35. Malate transport via proton symport (2 H)
   2 H+_H [extraorganism] + L-Malate_C4H4O5 [extraorganism] => 2 H+_H [cytosol] + L-Malate_C4H4O5 [cytosol]
   Genes: BLBBGE_358

36. ammonia reversible transport
   Ammonium_H4N [extraorganism] <=> Ammonium_H4N [cytosol]

37. Nicotinic permease
   Nicotinate_C6H4NO2 [extraorganism] => Nicotinate_C6H4NO2 [cytosol]
   Genes: BLBBGE_380

38. o2 transport (diffusion)
   O2_O2 [extraorganism] <=> O2_O2 [cytosol]

39. L-phenylalanine efflux transport
   L-Phenylalanine_C9H11NO2 [cytosol] => L-Phenylalanine_C9H11NO2 [extraorganism]

40. Phorphobilinogen transport
   Porphobilinogen_C10H13N2O4 [extraorganism] <=> Porphobilinogen_C10H13N2O4 [cytosol]

41. L-serine efflux transporter
   L-Serine_C3H7NO3 [cytosol] => L-Serine_C3H7NO3 [extraorganism]

42. succinate transport via proton symport (2 H)
   2 H+_H [extraorganism] + Succinate_C4H4O4 [extraorganism] => 2 H+_H [cytosol] + Succinate_C4H4O4 [cytosol]
   Genes: BLBBGE_358

43. L-tyrosine efflux transport
   L-Tyrosine_C9H11NO3 [cytosol] => L-Tyrosine_C9H11NO3 [extraorganism]

44. Urea transport via facilitate diffusion
   Urea_CH4N2O [extraorganism] <=> Urea_CH4N2O [cytosol]

45. L-valine efflux transporter
   L-Valine_C5H11NO2 [cytosol] <=> L-Valine_C5H11NO2 [extraorganism]

Subsystem: Transport, Extracellular